RHEA:17525: biuret amidohydrolase

Enzyme classification: EC 3.5.1.84, biuret amidohydrolase
Equation: biuret + H2O = urea-1-carboxylate + NH4(+)
Left side:
- biuret: CHEBI:18138; formula C2H5N3O2, charge 0; SMILES NC(=O)NC(N)=O
- H2O [water]: CHEBI:15377; formula H2O, charge 0; SMILES O
Right side:
- urea-1-carboxylate: CHEBI:15832; formula C2H3N2O3, charge -1; SMILES NC(=O)NC(=O)[O-]
- NH4(+) [ammonium]: CHEBI:28938; formula H4N, charge 1; SMILES [NH4+]
Reaction SMILES (left to right): NC(=O)NC(N)=O.[H]O[H]>>NC(=O)NC(=O)[O-].[H][N+]([H])([H])[H]
Status: approved, chemically balanced.
Gene Ontology function: GO:0018750 biuret amidohydrolase activity
Cross-references: MetaCyc RXN-8930; KEGG R05563

Enzymes curated in Swiss-Prot (1 proteins, 1 organisms):
- Rhizobium johnstonii (strain DSM 114642 / LMG 32736 / 3841) (Rhizobium leguminosarum bv. viciae): biuH, Biuret amidohydrolase (Q1M7F4; physiological direction left-to-right; experimental; PMID:21897878, PMID:29425231)

Literature: PMID:16085834, PMID:29425231, PMID:21897878, PMID:11544232, PMID:15901697
